aminodeoxychorismate lyase
Rhea reaction RHEA:16201

Enzyme classification: EC 4.1.3.38, aminodeoxychorismate lyase
Equation: 4-amino-4-deoxychorismate = 4-aminobenzoate + pyruvate + H(+)
Left side:
- 4-amino-4-deoxychorismate [4-amino-4-deoxychorismate(1−)]: CHEBI:58406; formula C10H10NO5, charge -1; SMILES C=C(O[C@@H]1C=C(C(=O)[O-])C=C[C@H]1[NH3+])C(=O)[O-]
Right side:
- 4-aminobenzoate: CHEBI:17836; formula C7H6NO2, charge -1; SMILES Nc1ccc(C(=O)[O-])cc1
- pyruvate: CHEBI:15361; formula C3H3O3, charge -1; SMILES CC(=O)C(=O)[O-]
- H(+) [hydron]: CHEBI:15378; formula H, charge 1; SMILES [H+]
Reaction SMILES (left to right): C=C(O[C@@H]1C=C(C(=O)[O-])C=C[C@H]1[NH3+])C(=O)[O-]>>NC1=CC=C(C(=O)[O-])C=C1.CC(=O)C(=O)[O-].[H+]
Status: approved, chemically balanced.
Gene Ontology function: GO:0008696 4-amino-4-deoxychorismate lyase activity
Cross-references: EcoCyc ADCLY-RXN; MetaCyc ADCLY-RXN; M-CSA M0305; KEGG R05553

Enzymes curated in Swiss-Prot (8 proteins, 8 organisms):
- Arabidopsis thaliana (Mouse-ear cress): DAAT, D-amino-acid transaminase, chloroplastic (Q8L493; experimental; PMID:15500462)
- Escherichia coli (strain K12): pabC, Aminodeoxychorismate lyase (P28305; experimental; PMID:2251281)
- Mycobacterium tuberculosis (strain ATCC 25618 / H37Rv): Rv0812, Bifunctional aminodeoxychorismate lyase / D-amino acid transaminase (Q79FW0; experimental; PMID:33950161)
- Bacillus subtilis (strain 168): pabC, Aminodeoxychorismate lyase (P28821)
- Saccharomyces cerevisiae (strain ATCC 204508 / S288c) (Baker's yeast): ABZ2, Aminodeoxychorismate lyase (Q03266)
- Schizosaccharomyces pombe (strain 972 / ATCC 24843) (Fission yeast): SPBC19G7.02, Putative aminodeoxychorismate lyase (O42951)
- Vibrio cholerae serotype O1 (strain ATCC 39315 / El Tor Inaba N16961): pabC, Aminodeoxychorismate lyase (Q9KQI0)
- Vibrio harveyi (Beneckea harveyi): pabC, Aminodeoxychorismate lyase (Q56693)

Literature: PMID:1644759, PMID:10876155
